Text mining of the figure suggests these Homo sapiens genes: MYADM, RAC2, KRT14, NLRP5, MAST4, CAPN12, PC, ZFP2, MPO, BAGE, TTC21A

Caption: Functional integrative gene-based enrichment for genes annotated to the meta-analyzed hypo- and hyper-methylated CpGs consistent across all three studies and across all LF phenotypes: GACRS, CAMP and VDAART. Nodes are the genes; rectangles are the enriched terms. Each library source for the gene-based term enrichment is given a different color: Gene ontology (GO) Biological process (Red), KEGG (Blue), GWAS Catalog (Green) and DisGeNET (Purple), and the gradient is based on the z-score (the darker, the higher z-score). The hypo-methylated sub-network was enriched for biological processes: cell migration and adhesion, embryonic development; KEGG pathways: Calcium signaling, Glycolysis and Rap1 signaling; GWAS associations: post-bronchodilator FEV1/FVC ratio, type 2 diabetes, neurocognitive behaviors. The hyper-methylated sub-network was enriched for biological process: amino acid transport; KEGG pathways: B-cell receptor signaling, ErbB signaling, Aldosterone synthesis/secretion and Notch signaling pathway; GWAS associations: Obesity related traits, insulin resistance and age-related macular degeneration. A. Enrichment analysis for gene list based on hypo-methylated CpGs; B. Enrichment analysis for gene list based on hyper-methylated CpGs
Paper: DNA-methylation markers associated with lung function at birth and childhood reveal early life programming of inflammatory pathways. Priyadarshini Kachroo, et al. bioRxiv. 2025 May 14;NA(NA). PMC12132251, F4
Pathway figure: Functional integrative gene-based enrichment for genes annotated to the meta-analyzed hypo- and hyper-methylated CpGs consistent across all three studies and across all LF phenotypes: GACRS, CAMP and VDAART
